Curated chemical-gene interactions, Comparative Toxicogenomics Database (part 16 of 28)
Organism: Homo sapiens

- [the compound Chloride results in increased abundance of the compound] which results in decreased expression of OR2M3 mRNA (PMID 35301059)
- [the compound Chloride results in increased abundance of the compound] which results in decreased expression of OR2T1 mRNA (PMID 35301059)
- [the compound Chloride results in increased abundance of the compound] which results in decreased expression of OR2W3 mRNA (PMID 35301059)
- [the compound Chloride results in increased abundance of the compound] which results in decreased expression of OR2Z1 mRNA (PMID 35301059)
- [the compound Chloride results in increased abundance of the compound] which results in decreased expression of OR3A3 mRNA (PMID 35301059)
- [the compound Chloride results in increased abundance of the compound] which results in increased expression of OR4D1 mRNA (PMID 35301059)
- [the compound Chloride results in increased abundance of the compound] which results in decreased expression of OR4D11 mRNA (PMID 35301059)
- [the compound Chloride results in increased abundance of the compound] which results in decreased expression of OR4D5 mRNA (PMID 35301059)
- [the compound Chloride results in increased abundance of the compound] which results in decreased expression of OR4F15 mRNA (PMID 35301059)
- [the compound Chloride results in increased abundance of the compound] which results in decreased expression of OR51B2 mRNA (PMID 35301059)
- [the compound Chloride results in increased abundance of the compound] which results in decreased expression of OR51S1 mRNA (PMID 35301059)
- [the compound Chloride results in increased abundance of the compound] which results in decreased expression of OR52B4 mRNA (PMID 35301059)
- [the compound Chloride results in increased abundance of the compound] which results in decreased expression of OR52N2 mRNA (PMID 35301059)
- [the compound Chloride results in increased abundance of the compound] which results in decreased expression of OR52Z1P mRNA (PMID 35301059)
- [the compound Chloride results in increased abundance of the compound] which results in decreased expression of OR56A1 mRNA (PMID 35301059)
- [the compound Chloride results in increased abundance of the compound] which results in increased expression of OR5P3 mRNA (PMID 35301059)
- [the compound Chloride results in increased abundance of the compound] which results in decreased expression of OR5T3 mRNA (PMID 35301059)
- [the compound Chloride results in increased abundance of the compound] which results in decreased expression of OR5V1 mRNA (PMID 35301059)
- [the compound Chloride results in increased abundance of the compound] which results in decreased expression of OR6T1 mRNA (PMID 35301059)
- [the compound Chloride results in increased abundance of the compound] which results in decreased expression of OR6Y1 mRNA (PMID 35301059)
- [the compound Chloride results in increased abundance of the compound] which results in decreased expression of OR7G1 mRNA (PMID 35301059)
- [the compound Chloride results in increased abundance of the compound] which results in decreased expression of OR8B4 mRNA (PMID 35301059)
- [the compound Chloride results in increased abundance of the compound] which results in increased expression of OR8B8 mRNA (PMID 31738976)
- [the compound Chloride results in increased abundance of the compound] which results in decreased expression of OR9A4 mRNA (PMID 35301059)
- [the compound Chloride results in increased abundance of the compound] which results in decreased expression of OR9Q2 mRNA (PMID 35301059)
- ORM1 protein binds to the compound (PMID 23896426)
- ORM2 protein binds to the compound (PMID 23896426)
- [the compound Chloride results in increased abundance of the compound] which results in increased expression of ORMDL3 mRNA (PMID 35301059)
- [the compound Chloride results in increased abundance of the compound] which results in increased expression of OSGEP mRNA (PMID 35301059)
- [the compound Chloride results in increased abundance of the compound] which results in increased expression of OSGIN2 mRNA (PMID 35301059)
- [the compound Chloride results in increased abundance of the compound] which results in decreased expression of OSR2 mRNA (PMID 35301059)
- [the compound Chloride results in increased abundance of the compound] which results in decreased expression of OSTF1 mRNA (PMID 35301059)
- [the compound Chloride results in increased abundance of the compound] which results in decreased expression of OSTM1 mRNA (PMID 35301059)
- [the compound Chloride results in increased abundance of the compound] which results in increased expression of OTP mRNA (PMID 35301059)
- [the compound Chloride results in increased abundance of the compound] which results in increased expression of OTUD7B mRNA (PMID 35301059)
- [the compound Chloride results in increased abundance of the compound] which results in increased expression of OXCT1 mRNA (PMID 35301059)
- 2-bromopalmitate inhibits the reaction [[the compound Chloride results in increased abundance of the compound] which results in increased palmitoylation of OXGR1 protein] (PMID 38195004)
- [the compound Chloride results in increased abundance of the compound] which results in increased palmitoylation of OXGR1 protein (PMID 38195004)
- [the compound Chloride results in increased abundance of the compound] which results in decreased expression of OXNAD1 mRNA (PMID 35301059)
- [the compound Chloride results in increased abundance of the compound] which results in increased expression of OXTR mRNA (PMID 35301059)
- [the compound Chloride results in increased abundance of the compound] which results in decreased expression of P2RY13 mRNA (PMID 35301059)
- [the compound Chloride results in increased abundance of the compound] which results in decreased expression of P2RY14 mRNA (PMID 35301059)
- [the compound Chloride results in increased abundance of the compound] which results in decreased expression of P2RY6 mRNA (PMID 35301059)
- 2-bromopalmitate inhibits the reaction [[the compound Chloride results in increased abundance of the compound] which results in increased palmitoylation of P4HA1 protein] (PMID 38195004)
- [the compound Chloride results in increased abundance of the compound] which results in increased palmitoylation of P4HA1 protein (PMID 38195004)
- [the compound Chloride co-treated with the compound] results in increased expression of P4HB protein (PMID 34516972)
- [the compound Chloride results in increased abundance of the compound] which results in decreased expression of P4HB protein (PMID 33040242)
- 2-bromopalmitate inhibits the reaction [[the compound Chloride results in increased abundance of the compound] which results in increased palmitoylation of PABPC1 protein] (PMID 38195004)
- [the compound Chloride results in increased abundance of the compound] which results in increased palmitoylation of PABPC1 protein (PMID 38195004)
- [the compound Chloride results in increased abundance of the compound] which results in decreased expression of PABPC1L mRNA (PMID 35301059)
- 2-bromopalmitate inhibits the reaction [[the compound Chloride results in increased abundance of the compound] which results in increased palmitoylation of PACC1 protein] (PMID 38195004)
- [the compound Chloride results in increased abundance of the compound] which results in increased palmitoylation of PACC1 protein (PMID 38195004)
- [the compound Chloride results in increased abundance of the compound] which results in decreased expression of PACRG-AS3 mRNA (PMID 35301059)
- [the compound Chloride results in increased abundance of the compound] which results in decreased expression of PACS1 mRNA (PMID 35301059)
- [the compound Chloride results in increased abundance of the compound] which results in decreased expression of PADI3 mRNA (PMID 35301059)
- [the compound Chloride results in increased abundance of the compound] which results in increased expression of PAFAH1B1 mRNA (PMID 35301059)
- [the compound Chloride results in increased abundance of the compound] which results in decreased expression of PAK4 mRNA (PMID 35301059)
- [the compound Chloride results in increased abundance of the compound] which results in increased expression of PAM mRNA (PMID 35301059)
- Selenium inhibits the reaction [the compound results in decreased expression of PANK1 mRNA] (PMID 34773240)
- [the compound Chloride results in increased abundance of the compound] which results in increased expression of PANX1 mRNA (PMID 35301059)
- [the compound Chloride results in increased abundance of the compound] which results in decreased expression of PAQR9 mRNA (PMID 35301059)
- [the compound Chloride results in increased abundance of the compound] which results in increased expression of PARK7 mRNA (PMID 35301059)
- [the compound Chloride results in increased abundance of the compound] which results in decreased expression of PARM1 mRNA (PMID 35301059)
- 2-(5-benzo(1,3)dioxol-5-yl-2-tert-butyl-3H-imidazol-4-yl)-6-methylpyridine hydrochloride inhibits the reaction [[the compound Chloride results in increased abundance of the compound] which results in increased cleavage of PARP1 protein] (PMID 30804470)
- 2-bromopalmitate inhibits the reaction [[the compound Chloride results in increased abundance of the compound] which results in increased palmitoylation of PARP1 protein] (PMID 38195004)
- 4-(5-benzo(1,3)dioxol-5-yl-4-pyridin-2-yl-1H-imidazol-2-yl)benzamide inhibits the reaction [[the compound Chloride results in increased abundance of the compound] which results in increased cleavage of PARP1 protein] (PMID 30804470)
- [the compound Chloride results in increased abundance of the compound] which results in increased cleavage of PARP1 protein (PMID 30804470)
- [the compound Chloride results in increased abundance of the compound] which results in increased palmitoylation of PARP1 protein (PMID 38195004)
- the compound results in increased activity of and results in increased cleavage of PARP1 protein (PMID 24824807)
- Chloroquine inhibits the reaction [the compound results in increased cleavage of PARP1 protein] (PMID 30985881)
- [Lead co-treated with the compound co-treated with Mercury co-treated with Copper co-treated with Zinc co-treated with Manganese co-treated with Chromium co-treated with Nickel] results in increased cleavage of PARP1 protein (PMID 29115570)
- Luteolin inhibits the reaction [[Lead co-treated with the compound co-treated with Mercury co-treated with Copper co-treated with Zinc co-treated with Manganese co-treated with Chromium co-treated with Nickel] results in increased cleavage of PARP1 protein] (PMID 29115570)
- PARP1 mutant form inhibits the reaction [the compound results in decreased abundance of Adenosine Triphosphate] (PMID 21767558)
- VMP1 affects the reaction [the compound results in increased cleavage of PARP1 protein] (PMID 30985881)
- XAF1 protein affects the reaction [the compound results in increased cleavage of PARP1 protein] (PMID 28507149)
- [the compound Chloride results in increased abundance of the compound] which results in decreased expression of PATE4 mRNA (PMID 35301059)
- [the compound Chloride results in increased abundance of the compound] which results in decreased expression of PATL1 mRNA (PMID 35301059)
- [the compound Chloride results in increased abundance of the compound] which results in decreased expression of PAX5 mRNA (PMID 35301059)
- [the compound Chloride results in increased abundance of the compound] which results in increased expression of PAX6 protein (PMID 34373904)
- [the compound Chloride results in increased abundance of the compound] which results in decreased expression of PAX9 mRNA (PMID 35301059)
- 2-bromopalmitate inhibits the reaction [[the compound Chloride results in increased abundance of the compound] which results in increased palmitoylation of PBK protein] (PMID 38195004)
- [the compound Chloride results in increased abundance of the compound] which results in increased palmitoylation of PBK protein (PMID 38195004)
- [the compound Chloride results in increased abundance of the compound] which results in decreased expression of PCBP3 mRNA (PMID 35301059)
- [the compound Chloride results in increased abundance of the compound] which results in increased expression of PCCB mRNA (PMID 35301059)
- Selenium inhibits the reaction [the compound results in decreased expression of PCDH9 mRNA] (PMID 34773240)
- [the compound Chloride results in increased abundance of the compound] which results in increased expression of PCDHB2 mRNA (PMID 35301059)
- [the compound Chloride results in increased abundance of the compound] which results in decreased expression of PCDHB8 mRNA (PMID 35301059)
- [the compound Chloride results in increased abundance of the compound] which results in decreased expression of PCDHGC3 mRNA (PMID 35301059)
- [the compound Chloride results in increased abundance of the compound] which results in decreased expression of PCED1A mRNA (PMID 35301059)
- [the compound Chloride results in increased abundance of the compound] which results in decreased expression of PCGF2 mRNA (PMID 35301059)
- [the compound Chloride results in increased abundance of the compound] inhibits the reaction [Palmitic Acid results in increased expression of PCK1 mRNA] (PMID 39296152)
- [the compound Chloride results in increased abundance of the compound] which results in decreased expression of PCK1 mRNA (PMID 35301059)
- [the compound Chloride results in increased abundance of the compound] which results in increased expression of PCK1 mRNA (PMID 35301059)
- [the compound Chloride results in increased abundance of the compound] which results in increased expression of PCMT1 mRNA (PMID 35301059)
- 2-(2-amino-3-methoxyphenyl)-4H-1-benzopyran-4-one inhibits the reaction [[the compound Chloride results in increased abundance of the compound] which results in increased expression of PCNA protein] (PMID 33818655)
- 2-bromopalmitate inhibits the reaction [[the compound Chloride results in increased abundance of the compound] which results in increased palmitoylation of PCNA protein] (PMID 38195004)
- [the compound Chloride results in increased abundance of the compound] which affects the expression of PCNA mRNA (PMID 31390735)
- [the compound Chloride results in increased abundance of the compound] which results in increased expression of PCNA mRNA (PMID 35301059)
- [the compound Chloride results in increased abundance of the compound] which results in increased expression of PCNA protein (PMID 33818655)
- [the compound Chloride results in increased abundance of the compound] which results in increased palmitoylation of PCNA protein (PMID 38195004)
- [the compound Chloride results in increased abundance of the compound] which results in decreased expression of PCOLCE-AS1 mRNA (PMID 35301059)
- [the compound Chloride results in increased abundance of the compound] which results in increased expression of PCTP mRNA (PMID 35301059)
- [the compound Chloride results in increased abundance of the compound] which results in increased expression of PCYOX1L mRNA (PMID 35301059)
- [the compound Chloride results in increased abundance of the compound] which results in increased expression of PCYT2 mRNA (PMID 35301059)
- [the compound Chloride results in increased abundance of the compound] which results in increased expression of PDCD11 mRNA (PMID 35301059)
- 2-bromopalmitate inhibits the reaction [[the compound Chloride results in increased abundance of the compound] which results in increased palmitoylation of PDCD6IP protein] (PMID 38195004)
- [the compound Chloride results in increased abundance of the compound] which results in increased palmitoylation of PDCD6IP protein (PMID 38195004)
- [the compound Chloride results in increased abundance of the compound] which results in increased expression of PDE10A mRNA (PMID 35301059)
- [the compound Chloride results in increased abundance of the compound] which results in decreased expression of PDE1C mRNA (PMID 36602393)
- [the compound Chloride results in increased abundance of the compound] which results in increased expression of PDE3B mRNA (PMID 35301059)
- [the compound Chloride results in increased abundance of the compound] which results in decreased expression of PDE4A mRNA (PMID 35301059)
- [the compound Chloride results in increased abundance of the compound] which results in decreased expression of PDE6A mRNA (PMID 35301059)
- 2-bromopalmitate inhibits the reaction [[the compound Chloride results in increased abundance of the compound] which results in increased palmitoylation of PDE6C protein] (PMID 38195004)
- [the compound Chloride results in increased abundance of the compound] which results in decreased expression of PDE6C mRNA (PMID 35301059)
- [the compound Chloride results in increased abundance of the compound] which results in increased palmitoylation of PDE6C protein (PMID 38195004)
- [the compound Chloride results in increased abundance of the compound] which results in decreased expression of PDGFA mRNA (PMID 35301059)
- Fulvestrant inhibits the reaction [the compound results in increased expression of PDGFA mRNA] (PMID 17125913)
- [the compound Chloride results in increased abundance of the compound] which results in decreased expression of PDGFB mRNA (PMID 32917723)
- MitoTEMPO inhibits the reaction [[the compound Chloride results in increased abundance of the compound] which results in decreased expression of PDGFB mRNA] (PMID 32917723)
- PPARG protein inhibits the reaction [[the compound Chloride results in increased abundance of the compound] which results in decreased expression of PDGFB mRNA] (PMID 32917723)
- [the compound Chloride results in increased abundance of the compound] which results in increased expression of PDGFC mRNA (PMID 35301059)
- [the compound Chloride results in increased abundance of the compound] which results in decreased expression of PDGFRA mRNA (PMID 29741670)
- Fulvestrant inhibits the reaction [the compound results in increased phosphorylation of PDGFRA protein] (PMID 17125913)
- [the compound Chloride results in increased abundance of the compound] which results in decreased expression of PDGFRB mRNA (PMID 29741670)
- [the compound Chloride results in increased abundance of the compound] which results in decreased expression of PDGFRL mRNA (PMID 31738976)
- [the compound Chloride results in increased abundance of the compound] which results in increased expression of PDHB mRNA (PMID 35301059)
- [the compound Chloride results in increased abundance of the compound] which results in decreased expression of PDIA3 protein (PMID 33040242)
- 2-bromopalmitate inhibits the reaction [[the compound Chloride results in increased abundance of the compound] which results in increased palmitoylation of PDIA6 protein] (PMID 38195004)
- [the compound Chloride results in increased abundance of the compound] which results in increased palmitoylation of PDIA6 protein (PMID 38195004)
- [the compound Chloride results in increased abundance of the compound] which results in increased expression of PDK1 mRNA (PMID 35301059)
- [the compound Chloride results in increased abundance of the compound] which results in decreased expression of PDK2 mRNA (PMID 35301059)
- afimoxifene inhibits the reaction [the compound results in increased expression of PDK4 mRNA] (PMID 39507056)
- 2-bromopalmitate inhibits the reaction [[the compound Chloride results in increased abundance of the compound] which results in increased palmitoylation of PDLIM5 protein] (PMID 38195004)
- [the compound Chloride results in increased abundance of the compound] which results in increased palmitoylation of PDLIM5 protein (PMID 38195004)
- [the compound Chloride results in increased abundance of the compound] which results in decreased expression of PDPR mRNA (PMID 35301059)
- [the compound Chloride results in increased abundance of the compound] which results in increased expression of PDRG1 mRNA (PMID 35301059)
- [the compound Chloride results in increased abundance of the compound] which results in increased expression of PDS5B mRNA (PMID 35301059)
- Fulvestrant inhibits the reaction [the compound results in increased expression of PDZK1 mRNA] (PMID 31646340)
- [the compound Chloride results in increased abundance of the compound] which results in decreased expression of PEAK3 mRNA (PMID 35301059)
- [the compound Chloride results in increased abundance of the compound] which results in increased expression of PEBP1 protein (PMID 33040242)
- [the compound Chloride results in increased abundance of the compound] which results in decreased expression of PEG10 mRNA (PMID 35301059)
- [the compound Chloride results in increased abundance of the compound] which results in decreased expression of PEG3 mRNA (PMID 36602393)
- afimoxifene inhibits the reaction [the compound results in increased expression of PEPCK1 mRNA] (PMID 39507056)
- [the compound Chloride results in increased abundance of the compound] which results in increased expression of PEX10 mRNA (PMID 35301059)
- [the compound Chloride results in increased abundance of the compound] which results in increased expression of PFKFB3 protein (PMID 32917723)
- MitoTEMPO inhibits the reaction [[the compound Chloride results in increased abundance of the compound] which results in increased expression of PFKFB3 protein] (PMID 32917723)
- [the compound Chloride results in increased abundance of the compound] which results in increased expression of PFKL mRNA (PMID 35301059)
- [the compound Chloride results in increased abundance of the compound] which results in increased expression of PFN1 protein (PMID 33040242)
- [the compound Chloride results in increased abundance of the compound] which results in increased expression of PGAM1 mRNA (PMID 35301059)
- [the compound Chloride results in increased abundance of the compound] which results in decreased expression of PGBD5 mRNA (PMID 29741670)
- [the compound Chloride results in increased abundance of the compound] which results in decreased expression of PGC mRNA (PMID 36602393)
- 2-bromopalmitate inhibits the reaction [[the compound Chloride results in increased abundance of the compound] which results in increased palmitoylation of PGD protein] (PMID 38195004)
- [the compound Chloride results in increased abundance of the compound] which results in increased expression of PGD mRNA (PMID 35301059)
- [the compound Chloride results in increased abundance of the compound] which results in increased palmitoylation of PGD protein (PMID 38195004)
- [the compound Chloride results in increased abundance of the compound] which results in increased expression of PGGT1B mRNA (PMID 35301059)
- the compound inhibits the reaction [Oxygen deficiency results in increased expression of PGK1 mRNA] (PMID 10866824)
- 2-bromopalmitate inhibits the reaction [[the compound Chloride results in increased abundance of the compound] which results in increased palmitoylation of PGLS protein] (PMID 38195004)
- [the compound Chloride results in increased abundance of the compound] which results in increased palmitoylation of PGLS protein (PMID 38195004)
- [the compound analog co-treated with Selenium analog co-treated with zinc sulfide analog] results in increased expression of PGLYRP3 mRNA (PMID 21481475)
- the compound inhibits the reaction [[Medroxyprogesterone Acetate co-treated with Cyclic AMP] results in increased expression of PGR mRNA] (PMID 39892737)
- Fulvestrant inhibits the reaction [the compound results in increased expression of PGR mRNA] (PMID 31646340)
- ICI 164384 inhibits the reaction [the compound results in increased expression of PGR protein] (PMID 8207012)
- [the compound Chloride results in increased abundance of the compound] which results in decreased expression of PGRMC1 mRNA (PMID 35301059)
- [the compound Chloride results in increased abundance of the compound] which results in decreased expression of PHACTR3 mRNA (PMID 35301059)
- [the compound Chloride results in increased abundance of the compound] which results in decreased expression of PHACTR4 mRNA (PMID 35301059)
- Fulvestrant inhibits the reaction [the compound results in increased expression of PHB2 mRNA] (PMID 31646340)
- [the compound Chloride results in increased abundance of the compound] which results in decreased expression of PHC1 mRNA (PMID 35301059)
- [the compound Chloride results in increased abundance of the compound] which results in decreased expression of PHC3 mRNA (PMID 35301059)
- [the compound Chloride results in increased abundance of the compound] which results in increased expression of PHETA2 mRNA (PMID 35301059)
- [the compound Chloride results in increased abundance of the compound] which results in decreased expression of PHF12 mRNA (PMID 35301059)
- [the compound Chloride results in increased abundance of the compound] which results in decreased expression of PHF21A mRNA (PMID 35301059)
- 2-bromopalmitate inhibits the reaction [[the compound Chloride results in increased abundance of the compound] which results in increased palmitoylation of PHGDH protein] (PMID 38195004)
- 4-phenylbutyric acid inhibits the reaction [[the compound Chloride results in increased abundance of the compound] which results in increased expression of PHGDH protein] (PMID 39427783)
- [the compound Chloride results in increased abundance of the compound] which results in increased expression of PHGDH mRNA (PMID 35301059)
- [the compound Chloride results in increased abundance of the compound] which results in increased expression of PHGDH protein (PMID 39427783)
- [the compound Chloride results in increased abundance of the compound] which results in increased palmitoylation of PHGDH protein (PMID 38195004)
- PHGDH protein affects the reaction [[the compound Chloride results in increased abundance of the compound] which results in decreased expression of SQSTM1 protein] (PMID 39427783)
- [the compound Chloride results in increased abundance of the compound] which results in decreased expression of PHGR1 mRNA (PMID 35301059)
- [the compound Chloride results in increased abundance of the compound] which results in increased expression of PHKA2 mRNA (PMID 35301059)
- [the compound Chloride results in increased abundance of the compound] which results in increased expression of PHKB mRNA (PMID 35301059)
- [the compound Chloride results in increased abundance of the compound] which results in decreased expression of PHLPP1 mRNA (PMID 35301059)
- [the compound Chloride results in increased abundance of the compound] which results in decreased expression of PHYHD1 mRNA (PMID 35301059)
- [the compound Chloride results in increased abundance of the compound] which results in increased expression of PI3 mRNA (PMID 29741670)
- 2-bromopalmitate inhibits the reaction [[the compound Chloride results in increased abundance of the compound] which results in increased palmitoylation of PI4K2A protein] (PMID 38195004)
- [the compound Chloride results in increased abundance of the compound] which results in increased palmitoylation of PI4K2A protein (PMID 38195004)
- 2-bromopalmitate inhibits the reaction [[the compound Chloride results in increased abundance of the compound] which results in increased palmitoylation of PI4K2B protein] (PMID 38195004)
- [the compound Chloride results in increased abundance of the compound] which results in increased palmitoylation of PI4K2B protein (PMID 38195004)
- [the compound Chloride results in increased abundance of the compound] which results in decreased expression of PIAS1 mRNA (PMID 35301059)
- 2-bromopalmitate inhibits the reaction [[the compound Chloride results in increased abundance of the compound] which results in increased palmitoylation of PIEZO1 protein] (PMID 38195004)
- [the compound Chloride results in increased abundance of the compound] which results in increased palmitoylation of PIEZO1 protein (PMID 38195004)
- [the compound Chloride results in increased abundance of the compound] which results in increased expression of PIGR mRNA (PMID 29741670)
- [the compound Chloride results in increased abundance of the compound] which results in increased expression of PIGX mRNA (PMID 35301059)
- [the compound Chloride results in increased abundance of the compound] which results in increased expression of PIGY mRNA (PMID 35301059)
- [the compound Chloride results in increased abundance of the compound] inhibits the reaction [Palmitic Acid results in decreased expression of PIK3CA protein] (PMID 39296152)
- [the compound Chloride results in increased abundance of the compound] which results in increased expression of PIM3 mRNA (PMID 35301059)
- PIP protein binds to the compound (PMID 23896426)
- [the compound Chloride results in increased abundance of the compound] which results in increased expression of PISD mRNA (PMID 35301059)
- [the compound Chloride results in increased abundance of the compound] which results in increased expression of PITX1-AS1 mRNA (PMID 35301059)
- [the compound Chloride results in increased abundance of the compound] which results in decreased expression of PITX2 mRNA (PMID 35301059)
- [the compound Chloride results in increased abundance of the compound] which results in increased expression of PIWIL1 mRNA (PMID 35301059)
- [the compound Chloride results in increased abundance of the compound] which results in increased expression of PJA2 mRNA (PMID 35301059)
- [the compound Chloride results in increased abundance of the compound] which results in decreased expression of PKD1 mRNA (PMID 35301059)
- [the compound Chloride results in increased abundance of the compound] which results in decreased expression of PKD1L2 mRNA (PMID 35301059)

Compound: Cadmium (MeSH D002104)
